# Cefoxitin sodium (JAN/USP)
KEGG drug D00913
Also called: Mefoxin (TN)

[Properties]
* Formula: C16H16N3O7S2. Na
* Exact mass: 449.0327
* Mol weight: 449.44

[Efficacy]
* Antibacterial, Cell wall biosynthesis inhibitor

[Targets]
* penicillin binding protein

[Pathways of the targets]
* Peptidoglycan biosynthesis (ko00550)

[Interactions]
* Drug interaction

[Class]
* Antibacterial
* DG01710  beta-Lactam antibiotic
* DG01714  Cephalosporin skeleton group
* DG01488  Cephem
* DG01775  Second-generation cephalosporin

[Classification]
* Anatomical Therapeutic Chemical (ATC) classification > J ANTIINFECTIVES FOR SYSTEMIC USE > J01 ANTIBACTERIALS FOR SYSTEMIC USE > J01D OTHER BETA-LACTAM ANTIBACTERIALS > J01DC Second-generation cephalosporins > J01DC01 Cefoxitin
* USP drug classification > Antibacterials > Beta-lactam, Cephalosporins > Cefoxitin
* Drug groups > Antibacterial > DG01710  beta-Lactam antibiotic > DG01714  Cephalosporin skeleton group > DG01488  Cephem > DG00557  Cefoxitin
* Drug groups > Antibacterial > DG01775  Second-generation cephalosporin > DG00557  Cefoxitin
* Drug classes > Antibacterial > DG01488  Cephem
* Antimicrobials > Antibacterials > Cell wall biosynthesis inhibitor, beta-lactam > Second-generation cephalosporin

[Comment]
* Same as: C08106
* ATC code: J01DC01
* Chemical structure group: DG00557
* Product (DG00557): D00913<US>

[Cross-references]
* CAS: 33564-30-6
* PubChem: 7847976
* ChEBI: 3501
* LigandBox: D00913
* NIKKAJI: J17.424F
